Reaction: diphosphate (MNXM11) + AMP (MNXM728294) + 1,2-didodecanoyl-sn-glycero-3-phosphoethanolamine (MNXM733471) = 2-dodecanoyl-sn-glycero-3-phosphoethanolamine (MNXM34808) + ATP (MNXM3) + dodecanoate (MNXM402)
Mass and charge balanced.
Compounds:
- diphosphate (MNXM11; chebi:33019), HO7P2, charge -3, SMILES [H]OP(=O)([O-])OP(=O)([O-])[O-]
- AMP (MNXM728294; chebi:456215), C10H12N5O7P, charge -2, SMILES NC1=NC=NC2=C1N=CN2[C@@H]1O[C@H](COP(=O)([O-])[O-])[C@@H](O)[C@H]1O
- 1,2-didodecanoyl-sn-glycero-3-phosphoethanolamine (MNXM733471; chebi:183653), C29H58NO8P, charge 0, SMILES CCCCCCCCCCCC(=O)OCC(COP(=O)(O)OCCN)OC(=O)CCCCCCCCCCC
- 2-dodecanoyl-sn-glycero-3-phosphoethanolamine (MNXM34808; slm:000043349), C17H36NO7P, charge 0, SMILES CCCCCCCCCCCC(=O)O[C@H](CO)COP(=O)([O-])OCC[NH3+]
- ATP (MNXM3; chebi:30616), C10H12N5O13P3, charge -4, SMILES NC1=NC=NC2=C1N=CN2[C@@H]1O[C@H](COP(=O)([O-])OP(=O)([O-])OP(=O)([O-])[O-])[C@@H](O)[C@H]1O
- dodecanoate (MNXM402; chebi:18262), C12H23O2, charge -1, SMILES CCCCCCCCCCCC(=O)[O-]

The same reaction in each source database:
- BiGG: AMP C10H12N5O7P + Phosphatidylethanolamine (didodecanoyl, n-C12:0) + Diphosphate = 2-Acyl-sn-glycero-3-phosphoethanolamine (n-C12:0) + ATP C10H12N5O13P3 + Dodecanoate (n-C12:0)

Names: 2-acyl-glycerophospho-ethanolamine acyltransferase (n-C12:0)

Source identifiers: BiGG 2AGPEAT120
MetaNetX MNXR94757
